Relations of Homo sapiens RNF144A in Comparative Toxicogenomics Database, through Pathway Commons
Gene-to-gene relations here were derived automatically, often by joining two papers through a shared chemical. They need not mean that one gene acts on the other.

RNF144A has its state changed by ABCC1 [PMID 12018890, 23052202, 26598702]; AQP7 [PMID 11972053, 32406909]; AQP9 [PMID 11972053, 15336539, 16968895, 19100828, 19341753, 23563754 and 3 more]; AS3MT [PMID 28537708, 32406909]; CSF3 [PMID 22940758, 26598702]; CTSL [PMID 23968587, 32406909]; GSTO1 [PMID 16930657, 32406909]; PNP [PMID 12928150, 19248796, 32406909]; SLC2A1 [PMID 17064664, 26598702]; SLCO1B1 [PMID 16479312, 32406909].
RNF144A is affected by (-)-demecolcine [PMID 23649840]; 2,3,7,8-tetrachlorodibenzodioxine [PMID 20106945, 21632981]; 4,4'-sulfonyldiphenol [PMID 31601247]; Aflatoxin B2 alpha [PMID 30157460]; Arsenic [PMID 31135185]; Arsenic Trioxide [PMID 15761015, 26598702]; N(alpha)-methyl-L-tryptophan [PMID 31054353]; Resveratrol [PMID 19371625]; S-(1,2-dichlorovinyl)-L-cysteine [PMID 35811015]; Vincristine [PMID 23649840]; acrylamide [PMID 32763439]; aristolochic acid A [PMID 33212167]; arsenite(3-) [PMID 32406909]; azathioprine [PMID 22623647]; benzene [PMID 19162166]; benzo[a]pyrene [PMID 20106945, 21569818, 21632981, 27901495, 30453624]; bisphenol A [PMID 28505145, 31601247]; calcitriol [PMID 16002434, 26485663]; cisplatin [PMID 19561079]; cyclosporin A [PMID 25562108]; doxorubicin [PMID 29803840]; methyl methanesulfonate [PMID 23649840]; sodium arsenite [PMID 28589171]; trichostatin A [PMID 24935251]; uranium atom [PMID 15672453].
RNF144A is affected by valproic acid [PMID 24935251, 29154799].
RNF144A is in a complex with G3BP1.